# Scg2
Organism: Mus musculus
Protein name: Secretogranin-2

Receptors in cell-cell communication lists:
Gnrhr (Gonadotropin-releasing hormone receptor): listed by NicheNet v1; predicted